One subsystem of RECON1, a genome-scale metabolic model of Homo sapiens: 15 reactions and 23 genes.

1. GalNAc transferase, Golgi apparatus
   Ser FSLASH Thr g + UDP-N-acetyl-D-galactosamine -> Tn antigen g + H+ + UDP  (golgi apparatus)
   Genes: GALNT14 or GALNT9 or GALNT4 or GALNT12 or GALNT13 or GALNT8 or GALNT8 or GALNT2 or GALNT10 or GALNT6 or GALNT7 or GALNT5 or GALNT11 or GALNT1 or GALNT10 or GALNT3 or GALNT15

2. Core 3 beta-GlcNAc-transferase, Golgi apparatus, EC 2.4.1.147
   Tn antigen g + UDP-N-acetyl-D-glucosamine -> Core3 g + H+ + UDP  (golgi apparatus)
   Genes: B3GNT6

3. Core 4 beta6-GalNAc-transferase, Golgi apparatus, EC 2.4.1.148
   Core3 g + UDP-N-acetyl-D-glucosamine -> Core4 g + H+ + UDP  (golgi apparatus)
   Genes: GCNT3

4. Core 5 alpha-GalNAc-transferase, Golgi apparatus
   Tn antigen g + UDP-N-acetyl-D-galactosamine -> Core5 g + H+ + UDP  (golgi apparatus)

5. Core 6 beta-GlcNAc-transferase A, Golgi apparatus
   Tn antigen g + UDP-N-acetyl-D-glucosamine -> Core6 g + H+ + UDP  (golgi apparatus)
   Genes: GCNT1

6. N-acetylgalactosamine 4-beta-galactosyltransferase, Golgi apparatus
   Core6 g + UDPgalactose -> F1alpha + H+ + UDP  (golgi apparatus)

7. Core 7 alpha-GalNAc-transferase, Golgi apparatus
   Tn antigen g + UDP-N-acetyl-D-galactosamine -> Core7 g + H+ + UDP  (golgi apparatus)

8. N-acetylgalactosamine 3-alpha-galactosyltransferase, Golgi apparatus
   Tn antigen g + UDPgalactose -> Core8 g + H+ + UDP  (golgi apparatus)

9. N-acetylgalactosamine 3-beta-galactosyltransferase, Golgi apparatus, EC 2.4.1.122
   Tn antigen g + UDPgalactose -> T antigen (core 1) + H+ + UDP  (golgi apparatus)
   Genes: C1GALT1

10. Alpha 1,4-N-acetylglucosaminyltransferase, Golgi apparatus
   T antigen (core 1) + UDP-N-acetyl-D-glucosamine -> GlcNAc-alpha-1,4-Core 1 + H+ + UDP  (golgi apparatus)
   Genes: A4GNT

11. Core 2 acetylglucosaminyltransferase, Golgi apparatus, EC 2.4.1.102
   T antigen (core 1) + UDP-N-acetyl-D-glucosamine -> Core2 g + H+ + UDP  (golgi apparatus)
   Genes: GCNT3 or GCNT1 or GCNT4

12. Alpha 1,4-N-acetylglucosaminyltransferase, Golgi apparatus
   Core2 g + UDP-N-acetyl-D-glucosamine -> GlcNAc-alpha-1,4-Core 2 + H+ + UDP  (golgi apparatus)
   Genes: A4GNT

13. Beta-galactoside alpha-2,3-sialyltransferase (T antigen)
   T antigen (core 1) + CMP-N-acetylneuraminate -> CMP + H+ + ST antigen g  (golgi apparatus)
   Genes: ST3GAL1 or ST3GAL1

14. Alpha-N-acetylgalactosaminide alpha-2,6-sialyltransferase
   CMP-N-acetylneuraminate + ST antigen g -> CMP + DsT antigen g + H+  (golgi apparatus)
   Genes: ST6GALNAC1

15. Alpha-N-acetylgalactosaminide alpha-2,6-sialyltransferase, EC 2.4.99.3
   Tn antigen g + CMP-N-acetylneuraminate -> CMP + H+ + STn antigen g  (golgi apparatus)
   Genes: ST6GALNAC1

Genes: A4GNT, GCNT3, GCNT1, GCNT4, B3GNT6, GALNT14, GALNT9, GALNT4, GALNT12, GALNT13, GALNT8, GALNT2, GALNT10, GALNT6, GALNT7, GALNT5, GALNT11, GALNT1, GALNT3, GALNT15, C1GALT1, ST6GALNAC1, ST3GAL1

Subsystem: O-Glycan Biosynthesis